Reaction: (1R)-hydroxy-(2R)-glutathionyl-1,2-dihydronaphthalene glutathione-lyase (epoxide-forming)
KEGG reaction R07002

## Equation
(1R,2S)-Naphthalene 1,2-oxide + Glutathione <=> (1R)-Hydroxy-(2R)-glutathionyl-1,2-dihydronaphthalene

## Compounds
Glutathione (C00051, C10H17N3O6S)
(1R,2S)-Naphthalene 1,2-oxide (C14786, C10H8O)
(1R)-Hydroxy-(2R)-glutathionyl-1,2-dihydronaphthalene (C14791, C20H25N3O7S)

## Substrate-product pairs
Glutathione / (1R)-Hydroxy-(2R)-glutathionyl-1,2-dihydronaphthalene (RC01704)
(1R,2S)-Naphthalene 1,2-oxide / (1R)-Hydroxy-(2R)-glutathionyl-1,2-dihydronaphthalene (RC01758)

## Pathways
Metabolism of xenobiotics by cytochrome P450 (map00980)

## Enzymes
glutathione transferase (EC 2.5.1.18)

## Orthologs
glutathione S-transferase (GST, gst, K00799): human GSTO2, GSTA5, GSTT4, GSTA1, GSTA2, GSTA3, GSTA4, GSTM1, GSTM2, GSTM3, GSTM4, GSTM5, GSTP1, GSTT1, GSTT2, MGST1, MGST2, MGST3, GSTT2B, GSTO1; budding yeast GTT1, URE2; Arabidopsis GSTF7, GSTF6, GSTF5, GSTF4, GSTU18, ERD9, GSTU24, GSTU25, GSTU26, GSTU13, GSTU14, GSTF14, GSTU28, GSTU15, GSTU16, AT1G65820, GSTU12, GSTU11, GSTU10, GSTU23, GSTU22, GSTU21, GSTU20, GSTU19, GSTF3, GSTU7, GSTU6, GSTU5, GSTU4, GSTU3, GSTU2, GSTU1, GSTF9, GSTF10, GSTF8, GSTF11, GSTU8, GSTU27, GSTL2, ATGSTF13, GSTF2, GSTL1, GSTL3, GSTF12, GSTT1, GSTT3, GSTT2, GSTU9; E. coli gstB, gstA, yfcF
prostaglandin-H2 D-isomerase / glutathione transferase (HPGDS, K04097): human HPGDS
glutathione S-transferase kappa 1 (GSTK1, K13299): human GSTK1
glutathione S-transferase P (GSTP, K23790): human GSTP1

## Comment
glutathione S-transferase
